SSX4 (Homo sapiens): relations recorded in Comparative Toxicogenomics Database

SSX4 is affected by 5-aza-2'-deoxycytidine [PMID 18240144, 19401350, 20381863, 21856257]; cadmium atom [PMID 24376830]; calcitriol [PMID 21592394]; fonofos [PMID 22847954]; parathion [PMID 22847954]; phenylmercury acetate [PMID 26272509]; terbufos [PMID 22847954]; testosterone [PMID 21592394].